Curated chemical-gene interactions, Comparative Toxicogenomics Database
Organism: organism not stated

The compound results in decreased activity of protein:
- EGFR (PMID 16940797)

Compound: AEE 788 (MeSH C489254)
